astressin
Homo sapiens, Comparative Toxicogenomics Database, MeSH C104416

Astressin results in decreased expression of mRNA:
- CYP11A1, CYP17A1, STAR, SULT2A1 (PMID 16014403)

Interactions in context:
- astressin binds to and results in decreased activity of CRHR1 protein (PMID 16014403)
- astressin binds to and results in decreased activity of CRHR2 protein (PMID 16014403)
